Tretinoin
Podarcis siculus, Comparative Toxicogenomics Database, MeSH D014212

Effects on cell and tissue processes:
- Tretinoin results in increased apoptotic process, in Testis, Spermatozoa (PMID 17449240)
- Tretinoin results in decreased spermatogenesis, in Testis (PMID 17449240)
